Pathway figure: Advanced Running Performance by Genetic Predisposition in Male Dummerstorf Marathon Mice (DUhTP) Reveals Higher Sterol Regulatory Element-Binding Protein (SREBP) Related mRNA Expression in the Liver and Higher Serum Levels of Progesterone
Paper: Advanced Running Performance by Genetic Predisposition in Male Dummerstorf Marathon Mice (DUhTP) Reveals Higher Sterol Regulatory Element-Binding Protein (SREBP) Related mRNA Expression in the Liver and Higher Serum Levels of Progesterone. Daniela Ohde, et al. PLoS One. 2016;11(1):e0146748. PMC4723140, Fig 1
Text mining of the figure suggests these Homo sapiens genes: PKM, PKN2, MDH1, LDHA, MPC2

Caption: Enzymatic reactions are marked by arrows. Blue arrows indicate specific glycolytic, red arrows specific gluconeogenic and black arrows enzymatic reactions for both glycolysis and gluconeogenesis. Enzyme encoding genes in boxes are colored red or blue, respectively, to indicate up- or down-regulation in DUhTP compared to control DUC. Different colors in a box for the same gene indicate various probe sets with differing expression. Two mRNA transcripts (GCK, GOT1) with fold change >2 are colored in pale and dark magenta for up- or down-regulation, respectively.
